One subsystem of Nogales2020 - Genome-scale metabolic network of Pseudomonas putida (iJN1462) (BioModels BIOMD0000001093), a genome-scale metabolic model of Pseudomonas putida: 8 reactions and 12 genes.
The model assigns no subsystems; reactions are grouped by the KEGG pathway of their KEGG reaction, so a group may be only a fragment of its pathway.

- Fumarate + H2O ⇌ L-Malate in the cytosol. Fumarase (EC 4.2.1.2), encoded by fumC-I or fumC-II or PP_0897.
- L-Malate + NAD+ ⇌ H+ + NADH + Oxaloacetate in the cytosol. Malate dehydrogenase (EC 1.1.1.37, 1.1.1.299), encoded by mdh.
- Acetyl-CoA + H2O + Oxaloacetate → Citrate + CoA + H+ in the cytosol. Citrate synthase (EC 2.3.3.16, 2.3.3.1, 2.3.3.3), encoded by gltA.
- Citrate ⇌ Cis-Aconitate + H2O in the cytosol. Aconitase (half-reaction A, Citrate hydro-lyase) (EC 4.2.1.3), encoded by acnA-I or acnB.
- Cis-Aconitate + H2O ⇌ Isocitrate in the cytosol. Aconitase (half-reaction B, Isocitrate hydro-lyase) (EC 4.2.1.3), encoded by acnB or acnA-I.
- ATP + Oxaloacetate → ADP + CO2 + Phosphoenolpyruvate in the cytosol. Phosphoenolpyruvate carboxykinase (EC 4.1.1.49), encoded by PP_0253.
- ATP + Bicarbonate + Pyruvate → ADP + H+ + Oxaloacetate + Phosphate in the cytosol. Pyruvate carboxylase (EC 6.4.1.1), encoded by pycA and pycB.
- ATP + CoA + Succinate ⇌ ADP + Phosphate + Succinyl-CoA in the cytosol. Succinyl-CoA synthetase (ADP-forming) (EC 6.2.1.5), encoded by sucC and sucD.

Subsystem: Citrate cycle (TCA cycle)